MNXR179485: RXN-7002

Reaction: (R)-dihydrolipoate (MNXM1370825) + H(+) (MNXM1) + ribose-1-arsenate (MNXM727860) = (R)-lipoate (MNXM1371179) + beta-D-ribopyranose (MNXM732914) + arsenite (MNXM739272)
Mass and charge balanced.

The same reaction in each source database:
- ModelSEED rxn30882 (RXN-7002; reac_886): H+ + Dihydrolipoate + ribose-1-arsenate = Lipoate + Arsenite + Ribose
